Pathway: polypeptide chain elongation
Organism: Leptospira biflexa serovar Patoc (strain Patoc 1 / Ames)

Class: Protein biosynthesis

Member: Elongation factor P, gene efp (LBF_4194), UniProt B0SII2
  Location: Cytoplasm
  Function: Involved in peptide bond synthesis. Stimulates efficient translation and peptide-bond synthesis on native or reconstituted 70S ribosomes in vitro. Probably functions indirectly by altering the affinity of the ribosome for aminoacyl-tRNA, thus increasing their reactivity as acceptors for peptidyl transferase.
  Evidence for the pathway: by sequence model
